Lnpk (MGI:MGI:1918115)
GO-CAM causal activity model. Organism: Mus musculus.

Annotated activities:
- Lnpk acts causally upstream of or within embryonic forelimb morphogenesis [PMID 22916278]
- Lnpk acts causally upstream of or within embryonic digit morphogenesis [PMID 9342042]
- Lnpk acts causally upstream of or within regulation of chondrocyte differentiation [PMID 22916278]
- Lnpk acts causally upstream of or within blood coagulation [PMID 8835524]
Other statements:
- Lnpk (located in endoplasmic reticulum membrane) [GO_REF:0000008]